Relations of Homo sapiens 2'-deoxyguanosine 5'-monophosphate in INOH, through Pathway Commons
These relations were computed from reaction records, so a cited paper may support only one of the underlying steps. Where INOH names a whole class, such as kinases, every member is listed, tested or not.

2'-deoxyguanosine 5'-monophosphate is produced from ADP.